malate-aspartate shuttle (Dmel)
GO-CAM causal activity model. Organism: Drosophila melanogaster.
Gene products: Aralar, CG1907, Got1, Got2, Mdh1, Mdh2

Activities:
1. L-malate dehydrogenase (NAD+) activity, enabled by Mdh2 [direct assay: PMID 109448]
   (S)-malate(2-) + NAD(1-) => oxaloacetate(2-) + NADH(2-) [FB:FBrf0033426, PMID 109448]
   occurs in: mitochondrion [PMID 20063412]
   part of: malate-aspartate shuttle [GO_REF:0000024]
2. L-aspartate:2-oxoglutarate transaminase activity, enabled by Got2 [direct assay: PMID 823072]
   oxaloacetate(2-) => L-aspartate(1-) [FB:FBrf0028785, PMID 823072]
   occurs in: mitochondrion [PMID 16212416]
   part of: malate-aspartate shuttle [GO_REF:0000024]
3. aspartate:glutamate, proton antiporter activity, enabled by Aralar [direct assay: PMID 33497735]
   L-aspartate(1-) => L-aspartate(1-) [GO_REF:0000033]
   occurs in: mitochondrial inner membrane [PMID 33497735]
   part of: malate-aspartate shuttle [PMID 33497735]
4. L-aspartate:2-oxoglutarate transaminase activity, enabled by Got1 [direct assay: PMID 823072]
   L-aspartate(1-) => oxaloacetate(2-) [FB:FBrf0028785, PMID 823072]
   occurs in: cytosol [PMID 25294944]
   part of: malate-aspartate shuttle [GO_REF:0000024]
5. L-malate dehydrogenase (NAD+) activity, enabled by Mdh1 [direct assay: PMID 4313528]
   oxaloacetate(2-) + NADH(2-) => (S)-malate(2-) + NAD(1-) [FB:FBrf0021153, PMID 4313528]
   occurs in: cytosol [PMID 109448]
   part of: malate-aspartate shuttle [GO_REF:0000024]
6. malate transmembrane transporter activity, enabled by CG1907 [sequence similarity: GO_REF:0000024]
   (S)-malate(2-) => (S)-malate(2-)
   occurs in: mitochondrion [PMID 16212416]
   part of: malate-aspartate shuttle [GO_REF:0000024]